LRFN5 (Homo sapiens): relations recorded in Comparative Toxicogenomics Database
Gene-to-gene relations here were derived automatically, often by joining two papers through a shared chemical. They need not mean that one gene acts on the other.

LRFN5 has its expression controlled by NOG [PMID 27188386].
LRFN5 is affected by Resveratrol [PMID 23557933]; S-(1,2-dichlorovinyl)-L-cysteine [PMID 35811015]; aflatoxin B1 [PMID 27153756]; aristolochic acid A [PMID 33212167]; arsenite(3-) [PMID 23974009]; benzo[a]pyrene [PMID 27901495]; bisphenol A [PMID 31601247]; cyclosporin A [PMID 20106945]; cytarabine [PMID 21198554]; dorsomorphin [PMID 27188386]; fulvestrant [PMID 31601247]; lipopolysaccharide [PMID 35811015]; paracetamol [PMID 29067470]; rotenone [PMID 29955902]; silicon dioxide [PMID 25895662]; sunitinib [PMID 31533062]; valproic acid [PMID 23179753, 24896083]; vorinostat [PMID 27188386].